Decreased, serotonin transporter activity leads to Increased, intracellular sodium (Na+)
Key event relationship 1426, AOP-Wiki
Upstream event: Decreased, serotonin transporter activity
Downstream event: Increased, intracellular sodium (Na+)

Part of:
- Network of SSRIs (selective serotonin reuptake inhibitors) (AOP 214)